MNXR147904: ATP:rhodopsin phosphotransferase

Reaction: ATP + Rhodopsin = ADP + Phosphorhodopsin
Not balanced or not checked.
EC numbers: 2.7.11.14 (rhodopsin kinase)

The same reaction in each source database:
- ModelSEED rxn06274 (ATP:rhodopsin phosphotransferase; R02903): ATP + Rhodopsin = ADP + Phosphorhodopsin
